Pathway figure: Proposed model of the sorbicillin biosynthetic pathway and its regulation.A
Paper: Mechanism and regulation of sorbicillin biosynthesis by Penicillium chrysogenum . Fernando Guzmán‐Chávez, et al. Microb Biotechnol. 2017 Jul;10(4):958-968. PMC5481523, F4

Caption: Proposed model of the sorbicillin biosynthetic pathway and its regulation.A. PKS domains in SorA and SorB are abbreviated as KS (ketosynthase), ACP (acyl carrier protein), KR (ketoreductase), DH (dehydratase), MT (methyltransferase), ER (enoylreductase). Adapted from Ref. (Avramović, ; Fahad et al., ; Derntl et al., ; Salo et al., ).B. The autoinduction mechanism of pathway gene expression by sorbicillinoids which involves the two transcriptional factors SorR1 and SorR2. On top, a schematic representation of the gene cluster. Black solid arrows indicate a positive stimulation and the red arrows show a negative effect. Green arrows represent the promoters of the indicated genes.
